Glycan: (Gal)1 (GalNAc)1 (Glc)1 (Neu5Gc8Me)2 (Cer)1
KEGG glycan G01857

Properties
Mass: 1170 (Cer)
Composition: (Gal)1 (GalNAc)1 (Glc)1 (Neu5Gc8Me)2 (Cer)1

Cross-references
CCSD
GlyTouCan: G30687NB
JCGGDB: JCGG-STR024544
